Reaction: (2R,3R)-dihydroquercetin + H(+) + NADPH = NADP(+) + (2R,3S,4S)-leucocyanidin
Mass and charge balanced.
Compounds:
- (2R,3R)-dihydroquercetin (MNXM1370060; chebi:17948), C15H12O7, charge 0, SMILES O=C1C2=C(O)C=C(O)C=C2O[C@H](C2=CC=C(O)C(O)=C2)[C@H]1O
- H(+) (MNXM1; mnx:PROTON), H, charge 1, SMILES [H+]
- NADPH (MNXM738702; chebi:57783), C21H26N7O17P3, charge -4, SMILES NC(=O)C1=CN([C@@H]2O[C@H](COP(=O)([O-])OP(=O)([O-])OC[C@H]3O[C@@H](N4C=NC5=C4N=CN=C5N)[C@H](OP(=O)([O-])[O-])[C@@H]3O)[C@@H](O)[C@H]2O)C=CC1
- NADP(+) (MNXM5; chebi:58349), C21H25N7O17P3, charge -3, SMILES NC(=O)C1=CC=C[N+]([C@@H]2O[C@H](COP(=O)([O-])OP(=O)([O-])OC[C@H]3O[C@@H](N4C=NC5=C4N=CN=C5N)[C@H](OP(=O)([O-])[O-])[C@@H]3O)[C@@H](O)[C@H]2O)=C1
- (2R,3S,4S)-leucocyanidin (MNXM727079; chebi:11412), C15H14O7, charge 0, SMILES OC1=CC(O)=C2C(=C1)O[C@H](C1=CC(O)=C(O)C=C1)[C@@H](O)[C@H]2O

The same reaction in each source database:
- KEGG: Leucocyanidin + NADP+ <=> Taxifolin + NADPH + H+
- MetaCyc: (2R,3S,4S)-leucocyanidin + NADP+ <= (+)-taxifolin + NADPH + 2 H+
- ModelSEED: NADP + Resivit = NADPH + H+ + Taxifolin
- ModelSEED: NADPH + H+ + Taxifolin = NADP + Resivit

Names: leucocyanidin:NADP+ 4-oxidoreductase; R03636; RXN-600.e; dihydroflavanol 4-reductase
EC numbers: 1.1.1.219 (dihydroflavanol 4-reductase)
Source identifiers: KEGG R03636, MetaCyc RXN-600, ModelSEED rxn02598, ModelSEED rxn38395
MetaNetX MNXR108315
